Multifaceted Roles of Chemokine C-X-C Motif Ligand 7 in Inflammatory Diseases and Cancer
Multifaceted Roles of Chemokine C-X-C Motif Ligand 7 in Inflammatory Diseases and Cancer. Qianmiao Wu, et al. Front Pharmacol. 2022;13:914730. PMC9273993, F3

CXCL7/CXCR1/2 signal transduction pathway. CXCL7 binds to CXCR1/2 receptors via G protein or β-arrestin coupling to activate PI3K/AKT/mTOR, NF-κB, PKA, PKC or MAPK tertiary activation signaling pathways, mediating the role of CXCL7 in inflammation and tumor.

Candidate Homo sapiens genes, from OCR of the figure and alias matching: MTOR, CXCR2, CXCR1
